Pathway figure: DMN-induced liver fibrosis through activating the TGFB/Smad signaling pathway and GA attenuate liver fibrosis through blocking Smad phosphorylation in liver cell
Paper: Gallic Acid Attenuates Dimethylnitrosamine-Induced Liver Fibrosis by Alteration of Smad Phosphoisoform Signaling in Rats. Yuxin Chen, et al. Biomed Res Int. 2018;2018:1682743. PMC6304566, F9

Caption: Schematic of DMN-induced liver fibrosis through activating the TGF-β/Smad signaling pathway and GA attenuate liver fibrosis through blocking Smad phosphorylation in liver cell.
